# MI

Organism: Homo sapiens
Source: PhosphoSitePlus disease-associated sites

Proteins with increased modification (1):
- PFN1 (profilin 1): Y129-p increased; PMID 23000962

Proteins with decreased modification (1):
- TNNT2 (troponin T2, cardiac type): S208-p decreased; PMID 20418543
